# Phenazine-1-carboxylate
KEGG compound C21442

## Properties
- Formula: C13H8N2O2
- Exact mass: 224.0586
- Mol weight: 224.21

## Reactions
- S-Adenosyl-L-methionine + Phenazine-1-carboxylate + H+ <=> S-Adenosyl-L-homocysteine + 5-Methylphenazine-1-carboxylate (R11533, EC 2.1.1.327)
- 5,10-Dihydrophenazine-1-carboxylate + Oxygen <=> Phenazine-1-carboxylate + Hydrogen peroxide (R11577)
- Phenazine-1-carboxylate + NADH + Oxygen + H+ <=> 1-Hydroxyphenazine + NAD+ + CO2 + H2O (R11578, EC 1.14.13.218)

## Pathways
- Phenazine biosynthesis (map00405)
- Metabolic pathways (map01100)
- Biosynthesis of secondary metabolites (map01110)

## Modules
- Pyocyanine biosynthesis, chorismate => pyocyanine (M00835)

## Cross-references
- PubChem: 329728065
